Gluconeogenesis in Maricaulis maris (strain MCS10) (Caulobacter maris)

Class: Carbohydrate biosynthesis

Member: Phosphoenolpyruvate carboxykinase (ATP), gene pckA (Mmar10_1100), UniProt Q0AQP4, EC 4.1.1.49
  oxaloacetate + ATP = phosphoenolpyruvate + ADP + CO2 [RHEA:18617]
  Cofactors: Mn(2+)
  Location: Cytoplasm
  Evidence for the pathway: by sequence model
